MNXR206052: reaction in the MetaNetX namespace

Reaction: alpha-maltose 6'-phosphate [side 1] + pyruvate [side 1] = maltose [side 2] + phosphoenolpyruvate [side 1]
Mass and charge balanced. Transport between compartments.

The same reaction in each source database:
- VMH MALTpts: Phosphoenolpyruvate [cytosol] + Maltose [extracellular] => Pyruvate [cytosol] + Maltose 6-phosphate [cytosol]
- VMH MALTptspp: Phosphoenolpyruvate [cytosol] + Maltose [periplasm] => Pyruvate [cytosol] + Maltose 6-phosphate [cytosol]
